Left side:
- (-)-coronaridine [(−)-coronaridine(1+)]: CHEBI:146232; formula C21H27N2O2, charge 1; SMILES CC[C@H]1C[C@H]2C[N@@H+]3CCc4c([nH]c5ccccc45)[C@](C(=O)OC)(C2)[C@H]13
- reduced [NADPH--hemoprotein reductase]: GENERIC:11964; reactive part FMNH2 (CHEBI:57618)
- O2 [dioxygen]: CHEBI:15379; formula O2, charge 0; SMILES O=O
Right side:
- (-)-10-hydroxycoronaridine [10-hydroxycoronaridine(1+)]: CHEBI:146238; formula C21H27N2O3, charge 1; SMILES CC[C@H]1C[C@H]2C[N@@H+]3CCc4c([nH]c5ccc(O)cc45)[C@](C(=O)OC)(C2)[C@H]13
- oxidized [NADPH--hemoprotein reductase]: GENERIC:11965; reactive part FMN (CHEBI:58210)
- H2O [water]: CHEBI:15377; formula H2O, charge 0; SMILES O
- H(+) [hydron]: CHEBI:15378; formula H, charge 1; SMILES [H+]
Reaction SMILES (left to right): [H][C@@]12C[C@H](CC)[C@]3([H])[N@@H+](CCC4=C(NC5=C4C=CC=C5)[C@]3(C(=O)OC)C1)C2.CC1=C(C)C=C2C(=C1)NC1=C(NC(=O)NC1=O)N2C[C@H](O)[C@H](O)[C@H](O)COP(=O)([O-])[O-].O=O>>[H][C@@]12C[C@H](CC)[C@@]3([H])[C@@](C(=O)OC)(C1)C1=C(CC[N@@+]3([H])C2)C2=C(C=CC(O)=C2)N1.CC1=C(C)C=C2C(=C1)/N=C1/C(=O)[N-]C(=O)N=C1N2C[C@H](O)[C@H](O)[C@H](O)COP(=O)([O-])[O-].[H]O[H].[H+]
Status: approved, chemically balanced.

Enzymes curated in Swiss-Prot (1 proteins, 1 organisms):
- Tabernanthe iboga (Iboga): I10H, Ibogamine 10-hydroxylase (A0A2Z5P2H9; physiological direction left-to-right; experimental; PMID:30030374, PMID:31364847)

Literature: PMID:30030374, PMID:31364847

These participants make up RHEA:63240: (-)-coronaridine + reduced [NADPH--hemoprotein reductase] + O2 = (-)-10-hydroxycoronaridine + oxidized [NADPH--hemoprotein reductase] + H2O + H(+)
